vinpocetine
Rattus norvegicus, Comparative Toxicogenomics Database, MeSH C013983

Interactions in context:
- vinpocetine inhibits the reaction [Rotenone results in increased activity of ACHE protein] (PMID 36965781)
- vinpocetine inhibits the reaction [Thioacetamide results in increased expression of ACTA2 protein] (PMID 32840391)
- vinpocetine inhibits the reaction [AGT protein inhibits the reaction [NPPA protein results in increased abundance of Cyclic GMP]] (PMID 11696475)
- vinpocetine inhibits the reaction [Acrylamide results in decreased expression of ALB protein] (PMID 38348719)
- vinpocetine inhibits the reaction [Thioacetamide results in decreased expression of ALB protein] (PMID 32840391)
- vinpocetine inhibits the reaction [Fluoxetine results in increased expression of BAX mRNA] (PMID 34669537)
- vinpocetine inhibits the reaction [Fluoxetine results in decreased expression of BCL2 mRNA] (PMID 34669537)
- vinpocetine inhibits the reaction [Acrylamide results in increased expression of CASP3 protein] (PMID 38348719)
- vinpocetine inhibits the reaction [Doxorubicin results in increased cleavage of CASP3 protein] (PMID 36270296)
- vinpocetine inhibits the reaction [Fluoxetine results in increased activity of CASP3 protein] (PMID 34669537)
- vinpocetine inhibits the reaction [Fluoxetine results in decreased activity of CAT protein] (PMID 34669537)
- vinpocetine inhibits the reaction [Rotenone results in decreased activity of CAT protein] (PMID 36965781)
- vinpocetine inhibits the reaction [Doxorubicin results in increased expression of CKM protein] (PMID 36270296)
- vinpocetine inhibits the reaction [Fluoxetine results in increased expression of GPT protein] (PMID 34669537)
- vinpocetine inhibits the reaction [Acrylamide results in increased expression of HAVCR1 protein] (PMID 38348719)
- vinpocetine inhibits the reaction [Doxorubicin results in increased expression of HIF1A protein] (PMID 36270296)
- vinpocetine inhibits the reaction [Fluoxetine results in increased expression of HMOX1 protein] (PMID 34669537)
- vinpocetine inhibits the reaction [Fluoxetine results in increased expression of IL6 protein] (PMID 34669537)
- vinpocetine inhibits the reaction [Rotenone results in increased expression of IL6 protein] (PMID 36965781)
- vinpocetine inhibits the reaction [Thioacetamide results in increased expression of IL6 protein] (PMID 32840391)
- vinpocetine inhibits the reaction [Thioacetamide results in increased expression of MKI67 protein] (PMID 32840391)
- vinpocetine inhibits the reaction [Fluoxetine results in increased expression of NFE2L2 protein] (PMID 34669537)
- vinpocetine inhibits the reaction [Fluoxetine results in decreased expression of PPARG mRNA] (PMID 34669537)
- vinpocetine inhibits the reaction [Fluoxetine results in decreased expression of PPARG protein] (PMID 34669537)
- vinpocetine inhibits the reaction [Doxorubicin results in decreased expression of SIRT1 protein] (PMID 36270296)
- vinpocetine inhibits the reaction [Rotenone results in increased expression of SNCA protein] (PMID 36965781)
- vinpocetine inhibits the reaction [Thioacetamide results in increased expression of TGFB1 protein] (PMID 32840391)
- vinpocetine inhibits the reaction [Rotenone results in increased expression of TLR4 protein] (PMID 36965781)
- vinpocetine inhibits the reaction [Doxorubicin results in increased expression of TNF protein] (PMID 36270296)
- vinpocetine inhibits the reaction [Fluoxetine results in increased expression of TNF protein] (PMID 34669537)
- vinpocetine inhibits the reaction [Rotenone results in increased expression of TNF protein] (PMID 36965781)
- vinpocetine inhibits the reaction [Thioacetamide results in increased expression of TNF protein] (PMID 32840391)
- vinpocetine inhibits the reaction [Doxorubicin results in increased expression of TNNI3 protein] (PMID 36270296)
- vinpocetine inhibits the reaction [Doxorubicin results in increased expression of VEGFA protein] (PMID 36270296)

Effects on cell and tissue processes:
- vinpocetine inhibits the reaction [Rotenone results in increased astrocyte activation] (PMID 36965781)
- vinpocetine inhibits the reaction [[Doxorubicin affects cAMP metabolic process] which results in decreased abundance of Cyclic AMP], in Heart (PMID 36270296)
- vinpocetine inhibits the reaction [[Doxorubicin affects cGMP metabolic process] which results in decreased abundance of Cyclic GMP], in Heart (PMID 36270296)
- vinpocetine inhibits the reaction [[Thioacetamide results in increased collagen fibril organization] which results in increased abundance of Hydroxyproline], in Liver (PMID 32840391)
- vinpocetine inhibits the reaction [[Acrylamide affects creatinine metabolic process] which results in increased abundance of Creatinine], in Serum (PMID 38348719)
- vinpocetine inhibits the reaction [[Acrylamide results in increased detection of oxidative stress] which results in decreased abundance of Glutathione], in Kidney (PMID 38348719)
- vinpocetine inhibits the reaction [[Acrylamide results in increased detection of oxidative stress] which results in increased abundance of Malondialdehyde], in Kidney (PMID 38348719)
- vinpocetine inhibits the reaction [[Doxorubicin results in increased detection of oxidative stress] which results in decreased abundance of Glutathione], in Heart (PMID 36270296)
- vinpocetine inhibits the reaction [[Doxorubicin results in increased detection of oxidative stress] which results in increased abundance of Malondialdehyde], in Heart (PMID 36270296)
- vinpocetine inhibits the reaction [Fluoxetine results in increased detection of oxidative stress], in Liver (PMID 34669537)
- vinpocetine inhibits the reaction [[Fluoxetine results in increased detection of oxidative stress] which results in increased abundance of Malondialdehyde], in Liver (PMID 34669537)
- vinpocetine inhibits the reaction [[Rotenone results in increased detection of oxidative stress] which results in decreased abundance of Glutathione], in Prefrontal Cortex (PMID 36965781)
- vinpocetine inhibits the reaction [[Rotenone results in increased detection of oxidative stress] which results in decreased abundance of Glutathione], in Cerebellum (PMID 36965781)
- vinpocetine inhibits the reaction [[Rotenone results in increased detection of oxidative stress] which results in decreased abundance of Glutathione], in Corpus Striatum (PMID 36965781)
- vinpocetine inhibits the reaction [[Rotenone results in increased detection of oxidative stress] which results in increased abundance of Malondialdehyde], in Prefrontal Cortex (PMID 36965781)
- vinpocetine inhibits the reaction [[Rotenone results in increased detection of oxidative stress] which results in increased abundance of Malondialdehyde], in Cerebellum (PMID 36965781)
- vinpocetine inhibits the reaction [[Rotenone results in increased detection of oxidative stress] which results in increased abundance of Malondialdehyde], in Corpus Striatum (PMID 36965781)
- vinpocetine inhibits the reaction [[Thiamethoxam results in increased detection of oxidative stress] which results in decreased expression of CAT mRNA], in Cerebral Cortex (PMID 36958429)
- vinpocetine inhibits the reaction [[Thiamethoxam results in increased detection of oxidative stress] which results in decreased expression of GPX1 mRNA], in Cerebral Cortex (PMID 36958429)
- vinpocetine inhibits the reaction [[Thiamethoxam results in increased detection of oxidative stress] which results in decreased expression of SOD1 mRNA], in Cerebral Cortex (PMID 36958429)
- vinpocetine inhibits the reaction [Thioacetamide results in increased detection of oxidative stress], in Liver (PMID 32840391)
- vinpocetine inhibits the reaction [[Thioacetamide results in increased detection of oxidative stress] which results in decreased abundance of Glutathione], in Liver (PMID 32840391)
- vinpocetine inhibits the reaction [[Thioacetamide results in increased detection of oxidative stress] which results in increased abundance of Malondialdehyde], in Liver (PMID 32840391)
- vinpocetine inhibits the reaction [[Thioacetamide results in increased detection of oxidative stress] which results in increased abundance of Nitric Oxide], in Liver (PMID 32840391)
- vinpocetine inhibits the reaction [Rotenone affects erythrocyte homeostasis], in Erythrocytes (PMID 36965781)
- vinpocetine inhibits the reaction [[Fluoxetine affects glutathione metabolic process] which results in decreased abundance of Glutathione], in Liver (PMID 34669537)
- vinpocetine inhibits the reaction [[Rotenone affects glutathione metabolic process] which results in decreased abundance of Glutathione], in Prefrontal Cortex (PMID 36965781)
- vinpocetine inhibits the reaction [[Rotenone affects glutathione metabolic process] which results in decreased abundance of Glutathione], in Cerebellum (PMID 36965781)
- vinpocetine inhibits the reaction [[Rotenone affects glutathione metabolic process] which results in decreased abundance of Glutathione], in Corpus Striatum (PMID 36965781)
- vinpocetine inhibits the reaction [Rotenone results in decreased intestinal motility], in Intestines (PMID 36965781)
- vinpocetine inhibits the reaction [Rotenone results in decreased learning] (PMID 36965781)
- vinpocetine inhibits the reaction [Rotenone affects leukocyte homeostasis], in Leukocytes (PMID 36965781)
- vinpocetine inhibits the reaction [Acrylamide results in increased leukocyte migration involved in inflammatory response], in Kidney (PMID 38348719)
- vinpocetine inhibits the reaction [Fluoxetine results in increased leukocyte migration involved in inflammatory response], in Liver (PMID 34669537)
- vinpocetine inhibits the reaction [[Rotenone results in increased lipid oxidation] which results in increased abundance of Malondialdehyde], in Prefrontal Cortex (PMID 36965781)
- vinpocetine inhibits the reaction [[Rotenone results in increased lipid oxidation] which results in increased abundance of Malondialdehyde], in Cerebellum (PMID 36965781)
- vinpocetine inhibits the reaction [[Rotenone results in increased lipid oxidation] which results in increased abundance of Malondialdehyde], in Corpus Striatum (PMID 36965781)
- vinpocetine inhibits the reaction [Rotenone results in decreased locomotion involved in locomotory behavior] (PMID 36965781)
- vinpocetine inhibits the reaction [Rotenone affects lymphocyte homeostasis], in Lymphocytes (PMID 36965781)
- vinpocetine inhibits the reaction [Rotenone affects memory] (PMID 36965781)
- vinpocetine inhibits the reaction [Rotenone results in increased microglial cell activation] (PMID 36965781)
- vinpocetine inhibits the reaction [Acrylamide results in increased necrotic cell death], in Kidney (PMID 38348719)
- vinpocetine inhibits the reaction [Doxorubicin results in increased necrotic cell death], in Heart (PMID 36270296)
- vinpocetine inhibits the reaction [Rotenone results in decreased peristalsis], in Intestines (PMID 36965781)
- vinpocetine inhibits the reaction [Acrylamide results in decreased superoxide dismutase activity], in Kidney (PMID 38348719)
- vinpocetine inhibits the reaction [Rotenone results in decreased superoxide dismutase activity], in Prefrontal Cortex (PMID 36965781)
- vinpocetine inhibits the reaction [Rotenone results in decreased superoxide dismutase activity], in Cerebellum (PMID 36965781)
- vinpocetine inhibits the reaction [Rotenone results in decreased superoxide dismutase activity], in Corpus Striatum (PMID 36965781)
- vinpocetine inhibits the reaction [Fluoxetine results in decreased superoxide metabolic process], in Liver (PMID 34669537)
- vinpocetine inhibits the reaction [[Acrylamide affects urate metabolic process] which results in increased abundance of Uric Acid], in Serum (PMID 38348719)
- vinpocetine inhibits the reaction [[Acrylamide affects urea metabolic process] which results in increased abundance of Urea], in Serum (PMID 38348719)
